MNXR197916: reaction in the MetaNetX namespace

Reaction: 2-oxoglutarate + (2R,3S,4S)-3,4-leucopelargonidin + O2 = (4S)-2,3-dehydroleucopelargonidin + CO2 + succinate + H2O
Mass and charge balanced.

The same reaction in each source database:
- ModelSEED rxn42594: O2 + 2-Oxoglutarate + cis-3,4-Leucopelargonidin = H2O + CO2 + Succinate + H+ + (4S)-2,3-dehydroleucopelargonidin
